Compound: Isoniazid alpha-ketoglutaric acid
KEGG compound C16625

[Properties]
  Formula: C11H11N3O5
  Exact mass: 265.0699
  Mol weight: 265.22

[Reactions]
  Isoniazid + 2-Oxoglutarate <=> Isoniazid alpha-ketoglutaric acid + H2O (R08254)

[Pathways]
  Drug metabolism - other enzymes (map00983)

[Cross-references]
  CAS: 1152-31-4
  PubChem: 51090951
  ChEBI: 80619
  J-GLOBAL: J2.804.110A
